Organism: Mus musculus

Receptors in cell-cell communication lists:
1. Fzd5 (Frizzled-5): listed by CellTalkDB, ConnectomeDB2025, NicheNet v1; inferred from the human pair; predicted; PMID 11092808
2. Lrp6 (Low-density lipoprotein receptor-related protein 6): listed by CellTalkDB, ConnectomeDB2025, NicheNet v1; inferred from the human pair; predicted; PMID 22433869, 20713706, 30594556
3. Fzd1+Lrp5: listed by CellChatDB v2, LIANA mouse consensus; WNT signalling; secreted signaling; KEGG: mmu04310; PMID 23209147
4. Fzd1+Lrp6: listed by CellChatDB v2, LIANA mouse consensus; WNT signalling; secreted signaling; KEGG: mmu04310; PMID 23209147
5. Fzd10+Lrp5: listed by CellChatDB v2, LIANA mouse consensus; WNT signalling; secreted signaling; KEGG: mmu04310; PMID 23209147
6. Fzd10+Lrp6: listed by CellChatDB v2, LIANA mouse consensus; WNT signalling; secreted signaling; KEGG: mmu04310; PMID 23209147
7. Fzd2+Lrp5: listed by CellChatDB v2, LIANA mouse consensus; WNT signalling; secreted signaling; KEGG: mmu04310; PMID 23209147
8. Fzd2+Lrp6: listed by CellChatDB v2, LIANA mouse consensus; WNT signalling; secreted signaling; KEGG: mmu04310; PMID 23209147
9. Fzd3+Lrp5: listed by CellChatDB v2, LIANA mouse consensus; WNT signalling; secreted signaling; KEGG: mmu04310; PMID 23209147
10. Fzd3+Lrp6: listed by CellChatDB v2, LIANA mouse consensus; WNT signalling; secreted signaling; KEGG: mmu04310; PMID 23209147
11. Fzd4 (Frizzled-4): listed by CellTalkDB, ConnectomeDB2025; inferred from the human pair; PMID 27458145
12. Fzd4+Lrp5: listed by CellChatDB v2, LIANA mouse consensus; WNT signalling; secreted signaling; KEGG: mmu04310; PMID 23209147
13. Fzd4+Lrp6: listed by CellChatDB v2, LIANA mouse consensus; WNT signalling; secreted signaling; KEGG: mmu04310; PMID 23209147
14. Fzd5+Lrp5: listed by CellChatDB v2, LIANA mouse consensus; WNT signalling; secreted signaling; KEGG: mmu04310; PMID 23209147
15. Fzd5+Lrp6: listed by CellChatDB v2, LIANA mouse consensus; WNT signalling; secreted signaling; KEGG: mmu04310; PMID 23209147
16. Fzd6 (Frizzled-6): listed by CellTalkDB, ConnectomeDB2025; inferred from the human pair; PMID 24873871, 30594556, 33497493
17. Fzd6+Lrp5: listed by CellChatDB v2, LIANA mouse consensus; WNT signalling; secreted signaling; KEGG: mmu04310; PMID 23209147
18. Fzd6+Lrp6: listed by CellChatDB v2, LIANA mouse consensus; WNT signalling; secreted signaling; KEGG: mmu04310; PMID 23209147
19. Fzd7 (Frizzled-7): listed by CellTalkDB, ConnectomeDB2025; inferred from the human pair; PMID 29979633
20. Fzd7+Lrp5: listed by CellChatDB v2, LIANA mouse consensus; WNT signalling; secreted signaling; KEGG: mmu04310; PMID 23209147
21. Fzd7+Lrp6: listed by CellChatDB v2, LIANA mouse consensus; WNT signalling; secreted signaling; KEGG: mmu04310; PMID 23209147
22. Fzd8+Lrp5: listed by CellChatDB v2, LIANA mouse consensus; WNT signalling; secreted signaling; KEGG: mmu04310; PMID 23209147
23. Fzd8+Lrp6: listed by CellChatDB v2, LIANA mouse consensus; WNT signalling; secreted signaling; KEGG: mmu04310; PMID 23209147
24. Fzd9+Lrp5: listed by CellChatDB v2, LIANA mouse consensus; WNT signalling; secreted signaling; KEGG: mmu04310; PMID 23209147
25. Fzd9+Lrp6: listed by CellChatDB v2, LIANA mouse consensus; WNT signalling; secreted signaling; KEGG: mmu04310; PMID 23209147
26. Lrp5 (Low-density lipoprotein receptor-related protein 5): listed by ConnectomeDB2025, NicheNet v1; predicted; PMID 25802278
27. Fzd1 (Frizzled-1): listed by NicheNet v1; predicted
28. Fzd2 (Frizzled-2): listed by NicheNet v1; predicted
29. Fzd3 (Frizzled-3): listed by NicheNet v1; predicted
30. Fzd8 (Frizzled-8): listed by CellTalkDB; PMID 24211389

Ligand: Wnt10b
Protein name: Protein Wnt-10b